Curated chemical-gene interactions, Comparative Toxicogenomics Database
Organism: Homo sapiens

The compound results in decreased expression of mRNA:
- ACE, BAX, CAV1, CCL2, CFLAR, EDN1, F2R, FLT1, ITGAV, KIT, PTGS2, SELE, TNFSF10 (PMID 31655124)

The compound results in increased expression of mRNA:
- AGTR1, ALOX5, CALCA, EDNRA, FASLG, FGF1, MMP9, PF4 (PMID 31655124)
- CYP1A1, CYP1A2, CYP1B1, CYP2B6, CYP3A4 (PMID 28887089)

The compound results in increased expression of protein:
- CYP1A1, CYP1A2, CYP3A4 (PMID 28887089)

Interactions in context:
- the compound binds to and results in increased activity of AHR protein (PMID 28887089)
- the compound binds to and results in decreased activity of CYP2C9 protein (PMID 28887089)
- the compound binds to and results in decreased activity of CYP3A4 protein (PMID 28887089)
- the compound binds to and results in increased activity of NR1I2 protein (PMID 28887089)

Effects on cell and tissue processes:
- [the compound results in increased negative regulation of mitotic cell cycle] which results in decreased G2/M transition of mitotic cell cycle, in Human Umbilical Vein Endothelial Cells (PMID 31655124)
- [the compound results in increased negative regulation of mitotic cell cycle] which results in increased mitotic S phase, in Human Umbilical Vein Endothelial Cells (PMID 31655124)
- the compound results in increased negative regulation of mitotic cell cycle, in Human Umbilical Vein Endothelial Cells (PMID 31655124)

Compound: steviol (MeSH C012042)
